The proposed signaling pathway for BDNF-inhibited synaptic transmission
BDNF Activates Postsynaptic TrkB Receptors to Induce Endocannabinoid Release and Inhibit Presynaptic Calcium Influx at a Calyx-Type Synapse. Yichen Wu, et al. J Neurosci. 2020 Oct 14;40(42):8070-8087. PMC7574661, F9

Schematic of the proposed signaling pathway for BDNF-inhibited synaptic transmission. BDNF activates postsynaptic TrkB receptors to induce eCB release via the PLCγ/DGL pathway. eCBs retrogradely bind to presynaptic CB1Rs and lead to suppression of the AC/PKA signaling pathway, finally inhibiting presynaptic calcium influx and exocytosis/endocytosis. VGCC, Voltage-gated calcium channel; PIP2, phosphatidylinositol 4,5-bisphosphate; DAG, diacylglycerol.

Candidate Homo sapiens genes, from OCR of the figure and alias matching: CNR1, ADCY1, ADCY2, ADCY3, ADCY4, ADCY5, ADCY6, ADCY7, ADCY8, ADCY9, ADCY10, PRKAR1A, PRKAR1B, PRKAR2A, PRKAR2B, PRKACA, PRKACB, PRKACG, PLCG1, PLCG2, DESI1, SLC35G1, BDNF, BDNF-AS, NTRK2
